MNXR129862: glucan 1,6-alpha-glucosidase

Reaction: Isomaltotriose + alpha-D-glucose = Isomaltotetraose + H2O
Mass and charge balanced.
EC numbers: 3.2.1.70 (glucan 1,6-alpha-glucosidase)

The same reaction in each source database:
- SABIO-RK 10596: H2O + Isomaltotetraose = alpha-D-Glucose + Isomaltotriose
